PICALM, phosphatidylinositol binding clathrin assembly protein (Homo sapiens)

Lipid-related gene in the LIPID MAPS Proteome Database (LMP001447). Gene ID 8301. UniProt Q13492.

Synonyms: CALM; CLTH; LAP
Alternate names: phosphatidylinositol-binding clathrin assembly protein; clathrin assembly lymphoid myeloid leukemia protein
Map Location: 11q14
Summary: This gene encodes a clathrin assembly protein, which recruits clathrin and adaptor protein complex 2 (AP2) to cell membranes at sites of coated-pit formation and clathrin-vesicle assembly. The protein may be required to determine the amount of membrane to be recycled, possibly by regulating the size of the clathrin cage. The protein is involved in AP2-dependent clathrin-mediated endocytosis at the neuromuscular junction. A chromosomal translocation t(10;11)(p13;q14) leading to the fusion of this gene and the MLLT10 gene is found in acute lymphoblastic leukemia, acute myeloid leukemia and malignant lymphomas. The polymorphisms of this gene are associated with the risk of Alzheimer disease. Multiple alternatively spliced transcript variants encoding different isoforms have been found for this gene. [provided by RefSeq, May 2011]
Disease: Note=A chromosomal aberration involving PICALM is found in diffuse histiocytic lymphomas. Translocation t(10;11)(p13;q14) with MLLT10.
Function: Assembly protein recruiting clathrin and adapter protein complex 2 (AP2) to cell membranes at sites of coated-pit formation and clathrin-vesicle assembly. May be required to determine the amount of membrane to be recycled, possibly by regulating the size of the clathrin cage. Involved in AP2-dependent clathrin-mediated endocytosis at the neuromuscular junction.
Similarity: Belongs to the PICALM/SNAP91 family.
Similarity: Contains 1 ENTH (epsin N-terminal homology) domain.
Subcellular Location: Membrane, clathrin-coated pit. Golgi apparatus. Cytoplasmic vesicle, clathrin-coated vesicle. Nucleus. Note=Colocalized with clathrin in the Golgi area. Interaction with FAM64A may target PICALM to the nucleus in some cells.
Subunit: Binds clathrin; involves primarily the C-terminal sequences, but the full-length protein is required for full binding capacity. Binds phosphatidylinositol 4,5- bisphosphate. Interacts with FAM64A; this interaction may change the subcellular location into the nucleus. {ECO
Tissue Specificity: Expressed in all tissues examined.
Reactome pathways: Clathrin derived vesicle budding; Golgi Associated Vesicle Biogenesis; Membrane Trafficking; trans-Golgi Network Vesicle Budding
GO function: 1-phosphatidylinositol binding (ISS); clathrin adaptor activity (IMP); clathrin binding (IDA); clathrin heavy chain binding (IDA)
GO process: axonogenesis (IEA); cargo loading into vesicle (IMP); cell proliferation (IMP); clathrin coat assembly (IMP); clathrin-mediated endocytosis (IMP); dendrite morphogenesis (IEA); endosomal transport (IMP); hemopoiesis (IEA); iron ion homeostasis (IMP); iron ion import into cell (IMP); negative regulation of gene expression (IMP); negative regulation of metalloendopeptidase activity involved in amyloid precursor protein catabolic process (ISS); negative regulation of receptor-mediated endocytosis (IDA); positive regulation of aspartic-type endopeptidase activity involved in amyloid precursor protein catabolic process (ISS); positive regulation of beta-amyloid formation (IMP); positive regulation of neuron death (IMP); positive regulation of transcription, DNA-templated (IDA); protein complex assembly (TAS); receptor internalization (IMP); receptor-mediated endocytosis (IDA); regulation of aspartic-type endopeptidase activity involved in amyloid precursor protein catabolic process (IMP); regulation of endocytosis (IMP); regulation of protein localization (IDA); synaptic vesicle maturation (ISS); vesicle-mediated transport (TAS)
GO component: clathrin coat (IEA); coated pit (IDA); cytoplasmic vesicle (IEA); Golgi apparatus (IEA); intracellular membrane-bounded organelle (IDA); membrane (IDA); neurofibrillary tangle (IMP); neuronal cell body (IDA); nucleus (IDA); perinuclear region of cytoplasm (IEA); postsynaptic membrane (ISS); presynaptic membrane (ISS); vesicle (ISS)
Domains: AP180 N-terminal homology (ANTH) domain; ENTH_VHS; Epsin-like_N; Phosphoinositide-binding clathrin adaptor, domain 2